Compound: 1-Hexadecylthio-2-hexadecanoylamino-1,2-dideoxy-sn-glycero-3-phosphocholine
KEGG compound C04873

[Properties]
- Formula: C40H84N2O5PS
- Exact mass: 735.5839
- Mol weight: 736.15

[Cross-references]
- PubChem: 7425
- ChEBI: 27712
- NIKKAJI: J562.285I
